MNXR99316: Beta oxidation fatty acid

Reaction: octanoyl-CoA + 5 NADH + 5 acetyl-CoA + 4 FADH2 + 17 H(+) = 4 FAD + Vaccenyl coenzyme A + 5 CoA + 5 NAD(+) + 5 H2O
Mass and charge balanced.

The same reaction in each source database:
- BiGG FAOXC1811602m (Beta oxidation fatty acid): 5 Acetyl-CoA + 4 Flavin adenine dinucleotide reduced + 5 H+ + 5 Nicotinamide adenine dinucleotide - reduced + Octanoyl-CoA (n-C8:0CoA) = 5 Coenzyme A + 4 Flavin adenine dinucleotide oxidized + 5 H2O H2O + 5 Nicotinamide adenine dinucleotide + Vaccenyl coenzyme A
